EPHA5 (Homo sapiens): relations recorded in Comparative Toxicogenomics Database

EPHA5 is affected by (+)-catechin [PMID 24763279]; 17beta-estradiol [PMID 25878060]; Dasatinib; N(alpha)-methyl-L-tryptophan [PMID 31054353]; acrylamide [PMID 28959563, 32763439]; aflatoxin B1 [PMID 27153756]; arsenite(3-) [PMID 23974009]; benzo[a]pyrene [PMID 27901495]; bisphenol A [PMID 28505145, 31601247]; butanal [PMID 26079696]; cadmium dichloride [PMID 12634122]; cisplatin [PMID 27392435]; cyclosporin A [PMID 20106945]; dichromium trioxide [PMID 12634122]; lead diacetate [PMID 12634122]; melphalan [PMID 22363485]; paracetamol [PMID 29067470]; perfluorononanoic acid [PMID 25812627]; perfluorooctanoic acid [PMID 25812627]; ponatinib [PMID 19878872]; sodium arsenite [PMID 12634122, 16014739, 28589171]; sunitinib [PMID 31533062]; tetrachloroethene [PMID 16010555]; valproic acid [PMID 25979313, 27188386, 29154799].